Inactivation of PPARγ
Key event 1270, AOP-Wiki

Level of organisation: Molecular
Downstream events: Increase, Transforming growth factor-beta signaling; Activation, TGF-beta pathway

Part of:
- Peroxisome proliferator-activated receptors γ inactivation leading to lung fibrosis (AOP 206, as molecular initiating event)
- Toll-like receptor 4 activation and peroxisome proliferator-activated receptor gamma inactivation leading to pulmonary fibrosis (AOP 347, as molecular initiating event)

How it works:
Following pulmonary exposure, the stressor interacts with cellular membranes of alveolar macrophages, other inflammatory cells, epithelial cells and proteins (lung surfactants) in the lung space.
The stressor acts as an antagonist of PPARγ of epithelial and inflammatory cells in the lung.